a 1-O-alkyl-sn-glycero-3-phosphate + an acyl-CoA = 1-O-alkyl-2-acyl-sn-glycero-3-phosphate + CoA
Rhea reaction RHEA:36235

Left side:
- a 1-O-alkyl-sn-glycero-3-phosphate [1-alkyl-sn-glycerol 3-phosphate(2−)]: CHEBI:58014; formula C3H6O6PR, charge -2; SMILES [1*]OC[C@@H](O)COP(=O)([O-])[O-]
- an acyl-CoA [acyl-CoA(4−)]: CHEBI:58342; formula C22H31N7O17P3SR, charge -4; SMILES [1*]C(=O)SCCNC(=O)CCNC(=O)[C@H](O)C(C)(C)COP(=O)([O-])OP(=O)([O-])OC[C@H]1O[C@@H](n2cnc3c(N)ncnc32)[C@H](O)[C@@H]1OP(=O)([O-])[O-]
Right side:
- 1-O-alkyl-2-acyl-sn-glycero-3-phosphate [1-alkyl-2-acyl-sn-glycero-3-phosphate(2−)]: CHEBI:73332; formula C4H5O7PR2, charge -2; SMILES [1*]OC[C@H](COP(=O)([O-])[O-])OC([2*])=O
- CoA [coenzyme A(4−)]: CHEBI:57287; formula C21H32N7O16P3S, charge -4; SMILES CC(C)(COP(=O)([O-])OP(=O)([O-])OC[C@H]1O[C@@H](n2cnc3c(N)ncnc32)[C@H](O)[C@@H]1OP(=O)([O-])[O-])[C@@H](O)C(=O)NCCC(=O)NCCS
Reaction SMILES (left to right): [1*]OC[C@@H](O)COP(=O)([O-])[O-].[1*]C(=O)SCCNC(=O)CCNC(=O)[C@H](O)C(C)(C)COP(=O)([O-])OP(=O)([O-])OC[C@H]1O[C@@H](N2C=NC3=C2N=CN=C3N)[C@H](O)[C@@H]1OP(=O)([O-])[O-]>>[1*]OC[C@H](COP(=O)([O-])[O-])OC([2*])=O.CC(C)(COP(=O)([O-])OP(=O)([O-])OC[C@H]1O[C@@H](N2C=NC3=C2N=CN=C3N)[C@H](O)[C@@H]1OP(=O)([O-])[O-])[C@@H](O)C(=O)NCCC(=O)NCCS
Status: approved, chemically balanced.
Cross-references: KEGG R04361
